DHRS1
Organism: Homo sapiens
Identifier: Q96LJ7
Protein name: Dehydrogenase/reductase SDR family member 1

Regulation collected from pathway and interaction resources:
1. Binding partners, no direction known: KRTAP10-8 [HuRI, IntAct; PMID 25416956, 32296183]; MDFI [HPRD, HuRI, IntAct, SPIKE; PMID 16189514, 32296183, 16713569]; PLSCR1 [HPRD, SPIKE; PMID 16189514, 16713569]

Intercellular roles and location: intracellular